EC 2.7.7.52: RNA uridylyltransferase (BRENDA) (part 3 of 3)
Reaction: UTP + RNAn = diphosphate + RNAn+1

Protein in Vigna unguiculata: studied in [Zabel 1981]
Natural substrates and products in Vigna unguiculata: UTP + RNAn -> diphosphate + RNAn+1 (RNA uridylyltransferase might function in uridylating specific proteins, RNA is not a natural substrate) [Zabel 1981]
Substrates and products in Vigna unguiculata: UTP + RNAn -> diphosphate + RNAn+1 (the enzyme requires a single-stranded oligoribonucleotide or polyribonucleotide with a free terminal 3'-OH as primer, e.g. oligoA20, tRNAAsp, E. coli RNA, alfalafa mosaic virus RNA 4) [Zabel 1981]; UTP + RNAn -> diphosphate + RNAn+1 (marked specificity for UTP) [Zabel 1981]; UTP + RNAn -> diphosphate + RNAn+1 (RNA substrate specificity, overview) [Zabel 1981]
Metals and ions in Vigna unguiculata: Mg2+ (divalent cation required, Mg2+ or Mn2+, 4-12 mM stimulate, optimal at 5 mM) [Zabel 1981]; Mn2+ (divalent cation required, Mg2+ or Mn2+, 1.1-1.5 mM stimulate) [Zabel 1981]
Inhibitors (-) in Vigna unguiculata: aurintricarboxylic acid [Zabel 1981]; Cibacron blue F3GA [Zabel 1981]; diphosphate [Zabel 1981]; heparin [Zabel 1981]; Ionic strength (quite sensitive to ionic strength, activity decreases by 50% at about 40 mM (NH4)2SO4 or 125 mM potassium acetate) [Zabel 1981]; not inhibitory: actinomycin C, rifamycin, alpha-amanitin, phosphate [Zabel 1981]
Localisation in Vigna unguiculata: membrane [Zabel 1981]
Source tissue in Vigna unguiculata: leaf [Zabel 1981]
Molecular weight in Vigna unguiculata: 50500 Da (velocity sedimentation) [Zabel 1981]
pH optimum in Vigna unguiculata: 8.2 (assay at) [Zabel 1981]
Temperature optimum in Vigna unguiculata: 30 °C [Zabel 1981]
Thermal stability in Vigna unguiculata: 30 °C (at least 3 h) [Zabel 1981]
Purification in Vigna unguiculata: 614fold from uninfected and 117fold from CPMV-infected leaves [Zabel 1981]

Protein in Crithidia fasciculata: studied in [Sugisaki 2001]
Natural substrates and products in Crithidia fasciculata: UTP + RNAn -> diphosphate + RNAn+1 (responsible for post-transcriptional RNA editing process of mitochondrial transcripts in kinetoplastid protozoans) [Sugisaki 2001]; UTP + RNAn -> diphosphate + RNAn+1 (addition of non-coded poly(U) tail to gRNAs) [Sugisaki 2001]
Substrates and products in Crithidia fasciculata: UTP + RNAn -> diphosphate + RNAn+1 (small guide RNA, i.e. gRNA) [Sugisaki 2001]; UTP + RNAn -> diphosphate + RNAn+1 (marked specificity for UTP) [Sugisaki 2001]
Metals and ions in Crithidia fasciculata: Mg2+ (required) [Sugisaki 2001]
Localisation in Crithidia fasciculata: kinetoplast [Sugisaki 2001]; mitochondrion [Sugisaki 2001]
Molecular weight in Crithidia fasciculata: 43000 Da (gel filtration) [Sugisaki 2001]
pH optimum in Crithidia fasciculata: 7.9 (assay at) [Sugisaki 2001]
Purification in Crithidia fasciculata: partial [Sugisaki 2001]

Protein in Schizosaccharomyces pombe BG 0000H6: studied in [Chung 2019]
Substrates and products in Schizosaccharomyces pombe BG 0000H6: UTP + miRNAn -> diphosphate + miRNAn+1 [Chung 2019]; UTP + mRNAn -> diphosphate + mRNAn+1 [Chung 2019]; UTP + poly(A) tail mimic RNAn -> diphosphate + poly(A) tail mimic RNAn+1 [Chung 2019]; UTP + pre-miRNAn -> diphosphate + pre-miRNAn+1 [Chung 2019]; UTP + tRNAn -> diphosphate + tRNAn+1 [Chung 2019]

Protein in Tetrahymena thermophila: I1Y9V9 (isoform Rsp1) [Talsky 2012]
Function in Tetrahymena thermophila: physiological function (isoform Rsp1 associates with uridylyltransferase Rdn1-RNA-dependent RNA polymerase Rdf1 or Rdn1-Rdf2 subcomplexes, creating Rsp1 complexes RSPCs that are physically separate from RNA-dependent RNA polymerase complexes RDRCs. The uridylyltransferase activity of Rdn1 is greatly reduced in RSPCs compared with RDRCs, suggesting enzyme regulation by the alternative partners. Despite the loss of all known RDRC-generated classes of endogenous sRNAs, RSP1 gene knockout is tolerated in growing cells. A minority class of dicer protein Dcr2-dependent sRNAs persists in cells lacking Rsp1 with increased size heterogeneity) [Talsky 2012]
Subunits in Tetrahymena thermophila: isoform Rsp1 associates with uridylyltransferase Rdn1-RNA-dependent RNA polymerase Rdf1 or Rdn1-Rdf2 subcomplexes, creating Rsp1 complexes RSPCs that are physically separate from RNA-dependent RNA polymerase complexes RDRCs. The uridylyltransferase activity of Rdn1 is greatly reduced in RSPCs compared with RDRCs, suggesting enzyme regulation by the alternative partners [Talsky 2012]
Names used in Tetrahymena thermophila: RNA silencing protein 1 [Talsky 2012]; Rsp1 [Talsky 2012]

Protein in Arabidopsis thaliana Col-0: URT1 (O64642) [Sement 2013]
Substrates and products in Arabidopsis thaliana Col-0: enzyme shows strong preference for uridine and a distributive activity for the first added nucleotides. URT1 uridylates oligoadenylated mRNAs [Sement 2013]; UTP + RNAn -> diphosphate + RNAn+1 [Sement 2013]

Protein in Leishmania tarentolae UC: UC strain [Bakalara 1989]
Substrates and products in Leishmania tarentolae UC: UTP + RNAn -> diphosphate + RNAn+1 [Bakalara 1989]

Protein in Trypanosoma brucei TREU-667: studied in [Zhelonkina 2006]
Substrates and products in Trypanosoma brucei TREU-667: UTP + RNAn -> diphosphate + RNAn+1 (TbMP57 TUTase, an enzyme thought to act exclusively in U-insertion, can also function within the U-deletion cycle, after cleavage and 3'-U-exo but before U-deletional cycle) [Zhelonkina 2006]

References:
[Bakalara 1989] Bakalara, N.; Simpson, A.M.; Simpson, L. The Leishmania kinetoplast-mitochondrion contains terminal uridylyltransferase and RNA ligase activities (1989), J. Biol. Chem., 264, 18679-18686.
[Zabel 1981] Zabel, P.; Dorssers, L.; Wernars, K.; van Kammen, A. Terminal uridylyl transferase of Vigna unguiculata: purification and characterization of an enzyme catalyzing the addition of a single UMP residue to the 3-end of an RNA primer (1981), Nucleic Acids Res., 9, 2433-2453.
[Sugisaki 2001] Sugisaki, H. Purification of terminal uridylyltransferase from the Crithidia kinetoplast-mitochondrion (2001), ICR Annual Report, 7, 58-59.
[Zhelonkina 2006] Zhelonkina, A.G.; OHearn, S.F.; Law, J.A.; Cruz-Reyes, J.; Huang, C.E.; Alatortsev, V.S.; Sollner-Webb, B. T. brucei RNA editing: action of the U-insertional TUTase within a U-deletion cycle (2006), RNA, 12, 476-487.
[Talsky 2012] Talsky, K.B.; Collins, K. Strand-asymmetric endogenous Tetrahymena small RNA production requires a previously uncharacterized uridylyltransferase protein partner (2012), RNA, 18, 1553-1562.
[Sement 2013] Sement, F.M.; Ferrier, E.; Zuber, H.; Merret, R.; Alioua, M.; Deragon, J.M.; Bousquet-Antonelli, C.; Lange, H.; Gagliardi, D. Uridylation prevents 3 trimming of oligoadenylated mRNAs (2013), Nucleic Acids Res., 41, 7115-7127.
[Chung 2019] Chung, C.; Jaramillo, J.; Ellis, M.; Bour, D.; Seidl, L.; Jo, D.; Turk, M.; Mann, M.; Bi, Y.; Haniford, D.; Duennwald, M.; Heinemann, I. RNA surveillance by uridylation-dependent RNA decay in Schizosaccharomyces pombe (2019), Nucleic Acids Res., 47, 3045-3057 .